# 3-Oxo-Delta1-steroid + H2O <=> 1-Hydroxy-3-oxo-steroid
KEGG reaction R12679

Equation
3-Oxo-Delta1-steroid + H2O <=> 1-Hydroxy-3-oxo-steroid

Compounds
H2O (C00001, H2O)
3-Oxo-Delta1-steroid (C02941, C19H28O)
1-Hydroxy-3-oxo-steroid (C22327, C19H30O2)

Enzymes
3-oxo-Delta1-steroid hydratase/dehydrogenase (EC 1.17.99.11)

Comment
the first step of two-step reaction (see R12678, R12679+R12680)
